Research Progress on the Functions and Mechanism of circRNA in Cisplatin Resistance in Tumors
Research Progress on the Functions and Mechanism of circRNA in Cisplatin Resistance in Tumors. Qingchun Mu, et al. Front Pharmacol. 2021;12:709324. PMC8458655, F9

Cisplatin resistance mechanism of circRNA in lung cancer. So far, 16 circRNAs have been studied in lung cancer. The mechanisms of cisplatin resistance in these articles include the most common ceRNA NET, exosomes, PI3K pathway, autophagy, ABC transporter, DDR (NER), and CSCs. Three circRNAs, namely, hsa_circ_0096157, hsa_circ_0046264, and CircAMARCA5, play roles in cisplatin resistance in lung cancer. However, their specific mechanisms have not been explored.

Automatic matches of the figure's words to Homo sapiens gene names (unchecked): CBLL1, MIR545, AK4, MIR556, FXR1, HOXA9, ABCC1, STAT3, MIR654, REV3L
